Pathway figure: Simplified model of the regulatory interactions between the serotonin and stress response pathways mediated by the HPA axis
Paper: Modeling of the hypothalamic-pituitary-adrenal axis-mediated interaction between the serotonin regulation pathway and the stress response using a Boolean approximation: a novel study of depression. Oscar Andrés Moreno-Ramos, et al. Theor Biol Med Model. 2013;10:59-59. PMC3856587, F3
Possible Homo sapiens genes, matched automatically to the figure's text: SLC18A2, MAOA, SNAR-E, BDNF, AVP, CRH

Caption: A simplified model of the regulatory interactions between the serotonin and stress response pathways mediated by the HPA axis. AND/NOT operators are included to show the Boolean logic used. When no operator is shown between the nodes, the activation state is given by any of the nodes upstream. * Nodes located in the dorsal Raphe nucleus (DRN) cells.
